RPL34P2 (Homo sapiens): relations recorded in Comparative Toxicogenomics Database

RPL34P2 is affected by AM-251 [PMID 16500647].